Organism: Saccharomyces cerevisiae S288C
Source: YMDB

## Proteins
Dihydrolipoyl dehydrogenase, mitochondrial (LPD1, YFL018C, P09624); Aconitate hydratase, mitochondrial (ACO1, YLR304C, P19414); Probable aconitate hydratase 2 (ACO2, YJL200C, P39533); Isocitrate dehydrogenase [NAD] subunit 1, mitochondrial (IDH1, YNL037C, P28834); Isocitrate dehydrogenase [NAD] subunit 2, mitochondrial (IDH2, YOR136W, P28241); Isocitrate dehydrogenase [NADP] (IDP3, YNL009W, P53982); Isocitrate dehydrogenase [NADP], mitochondrial (IDP1, YDL066W, P21954); Isocitrate dehydrogenase [NADP] cytoplasmic (IDP2, YLR174W, P41939); Succinyl-CoA ligase [ADP-forming] subunit alpha, mitochondrial (LSC1, YOR142W, P53598); Dihydrolipoyllysine-residue succinyltransferase component of 2-oxoglutarate dehydrogenase complex, mitochondrial (KGD2, YDR148C, P19262); Citrate synthase 3 (CIT3, YPR001W, P43635); Succinyl-CoA ligase [ADP-forming] subunit beta, mitochondrial (LSC2, YGR244C, P53312); Dihydrolipoyllysine-residue acetyltransferase component of pyruvate dehydrogenase complex, mitochondrial (PDA2, YNL071W, P12695); Citrate synthase, peroxisomal (CIT2, YCR005C, P08679); Citrate synthase, mitochondrial (CIT1, YNR001C, P00890); Succinate dehydrogenase [ubiquinone] flavoprotein subunit, mitochondrial (SDH1, YKL148C, Q00711); Succinate dehydrogenase [ubiquinone] flavoprotein subunit 2, mitochondrial (YJL045W, P47052); Succinate dehydrogenase [ubiquinone] iron-sulfur subunit, mitochondrial (SDH2, YLL041C, P21801); Fumarate hydratase, mitochondrial (FUM1, YPL262W, P08417); Pyruvate carboxylase 1 (PYC1, YGL062W, P11154); Phosphoenolpyruvate carboxykinase [ATP] (PCK1, YKR097W, P10963); Pyruvate carboxylase 2 (PYC2, YBR218C, P32327); Malate dehydrogenase, cytoplasmic (MDH2, YOL126C, P22133); Malate dehydrogenase, peroxisomal (MDH3, YDL078C, P32419); 2-oxoglutarate dehydrogenase, mitochondrial (KGD1, YIL125W, P20967); Pyruvate dehydrogenase E1 component subunit alpha, mitochondrial (PDA1, YER178W, P16387); Pyruvate dehydrogenase E1 component subunit beta, mitochondrial (PDB1, YBR221C, P32473); Malate dehydrogenase, mitochondrial (MDH1, YKL085W, P17505)

## Metabolites
Isocitric acid; Citric acid; Fumaric acid; Oxoglutaric acid; Pyruvic acid; Oxalosuccinic acid; Oxalacetic acid; Phosphoenolpyruvic acid; (S)-Malic acid; Acetyl-CoA; Succinic acid; Thiamine pyrophosphate; Succinyl-CoA; cis-aconitic acid; fumarate(2-); phosphoenolpyruvate; pyruvate

## Reactions of these enzymes among the pathway's metabolites
1. Acetyl-CoA + water + Oxalacetic acid => hydron + Citric acid + Coenzyme A; enzyme: Citrate synthase, mitochondrial (CIT1)
2. Citric acid => water + cis-aconitic acid; enzyme: Aconitate hydratase, mitochondrial (ACO1)
3. cis-aconitic acid + water <=> Isocitric acid [mitochondrion, cytoplasm]; enzyme: Aconitate hydratase, mitochondrial (ACO1)
4. (S)-Malic acid <=> Fumaric acid + water; enzyme: Fumarate hydratase, mitochondrial (FUM1)
5. Adenosine triphosphate + Oxalacetic acid <=> ADP + Phosphoenolpyruvic acid; enzyme: Phosphoenolpyruvate carboxykinase [ATP] (PCK1)
6. Adenosine triphosphate + Oxalacetic acid => Phosphoenolpyruvic acid + Carbon dioxide + ADP; enzyme: Phosphoenolpyruvate carboxykinase [ATP] (PCK1)

Pathway: Citrate cycle (TCA cycle)